Organism: Rattus norvegicus
Source: miRTarBase
Content: experimentally tested microRNA to target interactions; genes are those of the organism named

Repressed targets with strong evidence (2):
- Klf4 (KLF transcription factor 4): Luciferase reporter assay, Microarray, qRT-PCR; PMID 26202084
- Trpc1 (transient receptor potential cation channel, subfamily C, member 1): Luciferase reporter assay, qRT-PCR, Western blot; PMID 26916957

microRNA: rno-miR-135a-5p
